Curated chemical-gene interactions, Comparative Toxicogenomics Database (part 72 of 110)
Organism: Homo sapiens

- [NOG protein co-treated with mercuric bromide co-treated with the compound co-treated with 4-(5-benzo(1,3)dioxol-5-yl-4-pyridin-2-yl-1H-imidazol-2-yl)benzamide] results in increased expression of VGLL3 mRNA (PMID 27188386)
- [NOG protein co-treated with mercuric bromide co-treated with the compound co-treated with 4-(5-benzo(1,3)dioxol-5-yl-4-pyridin-2-yl-1H-imidazol-2-yl)benzamide] results in increased expression of VHRT mRNA (PMID 27188386)
- [NOG protein co-treated with mercuric bromide co-treated with the compound co-treated with 4-(5-benzo(1,3)dioxol-5-yl-4-pyridin-2-yl-1H-imidazol-2-yl)benzamide] results in increased expression of WFDC21P mRNA (PMID 27188386)
- [NOG protein co-treated with mercuric bromide co-treated with the compound co-treated with 4-(5-benzo(1,3)dioxol-5-yl-4-pyridin-2-yl-1H-imidazol-2-yl)benzamide] results in increased expression of WFDC2 mRNA (PMID 27188386)
- [NOG protein co-treated with mercuric bromide co-treated with the compound co-treated with 4-(5-benzo(1,3)dioxol-5-yl-4-pyridin-2-yl-1H-imidazol-2-yl)benzamide] results in increased expression of WNT5A mRNA (PMID 27188386)
- [NOG protein co-treated with mercuric bromide co-treated with the compound co-treated with 4-(5-benzo(1,3)dioxol-5-yl-4-pyridin-2-yl-1H-imidazol-2-yl)benzamide] results in increased expression of WNT6 mRNA (PMID 27188386)
- [NOG protein co-treated with mercuric bromide co-treated with the compound co-treated with 4-(5-benzo(1,3)dioxol-5-yl-4-pyridin-2-yl-1H-imidazol-2-yl)benzamide] results in increased expression of WWTR1 mRNA (PMID 27188386)
- [NOG protein co-treated with mercuric bromide co-treated with the compound co-treated with 4-(5-benzo(1,3)dioxol-5-yl-4-pyridin-2-yl-1H-imidazol-2-yl)benzamide] results in increased expression of XAGE2 mRNA (PMID 27188386)
- [NOG protein co-treated with mercuric bromide co-treated with the compound co-treated with 4-(5-benzo(1,3)dioxol-5-yl-4-pyridin-2-yl-1H-imidazol-2-yl)benzamide] results in increased expression of YARS1 mRNA (PMID 27188386)
- [NOG protein co-treated with mercuric bromide co-treated with the compound co-treated with 4-(5-benzo(1,3)dioxol-5-yl-4-pyridin-2-yl-1H-imidazol-2-yl)benzamide] results in increased expression of ZDHHC13 mRNA (PMID 27188386)
- [NOG protein co-treated with mercuric bromide co-treated with the compound co-treated with 4-(5-benzo(1,3)dioxol-5-yl-4-pyridin-2-yl-1H-imidazol-2-yl)benzamide] results in increased expression of ZFP36 mRNA (PMID 27188386)
- [NOG protein co-treated with mercuric bromide co-treated with the compound co-treated with 4-(5-benzo(1,3)dioxol-5-yl-4-pyridin-2-yl-1H-imidazol-2-yl)benzamide] results in increased expression of ZMAT3 mRNA (PMID 27188386)
- [NOG protein co-treated with mercuric bromide co-treated with the compound co-treated with 4-(5-benzo(1,3)dioxol-5-yl-4-pyridin-2-yl-1H-imidazol-2-yl)benzamide] results in increased expression of ZNF750 mRNA (PMID 27188386)
- [NOG protein co-treated with Mercuric Chloride co-treated with the compound co-treated with 4-(5-benzo(1,3)dioxol-5-yl-4-pyridin-2-yl-1H-imidazol-2-yl)benzamide] results in decreased expression of SPATA6L mRNA (PMID 27188386)
- [NOG protein co-treated with Mercuric Chloride co-treated with the compound co-treated with 4-(5-benzo(1,3)dioxol-5-yl-4-pyridin-2-yl-1H-imidazol-2-yl)benzamide] results in decreased expression of TPSG1 mRNA (PMID 27188386)
- [NOG protein co-treated with Mercuric Chloride co-treated with the compound co-treated with 4-(5-benzo(1,3)dioxol-5-yl-4-pyridin-2-yl-1H-imidazol-2-yl)benzamide] results in increased expression of NQO1 mRNA (PMID 27188386)
- [NOG protein co-treated with Mercuric Chloride co-treated with the compound co-treated with 4-(5-benzo(1,3)dioxol-5-yl-4-pyridin-2-yl-1H-imidazol-2-yl)benzamide] results in increased expression of PIAS2 mRNA (PMID 27188386)
- [NOG protein co-treated with Mercuric Chloride co-treated with the compound co-treated with 4-(5-benzo(1,3)dioxol-5-yl-4-pyridin-2-yl-1H-imidazol-2-yl)benzamide] results in increased expression of PIR mRNA (PMID 27188386)
- [NOG protein co-treated with Mercuric Chloride co-treated with the compound co-treated with 4-(5-benzo(1,3)dioxol-5-yl-4-pyridin-2-yl-1H-imidazol-2-yl)benzamide] results in increased expression of RNF32 mRNA (PMID 27188386)
- [NOG protein co-treated with Mercuric Chloride co-treated with the compound co-treated with 4-(5-benzo(1,3)dioxol-5-yl-4-pyridin-2-yl-1H-imidazol-2-yl)benzamide] results in increased expression of SFXN5 mRNA (PMID 27188386)
- [NOG protein co-treated with Mercuric Chloride co-treated with the compound co-treated with 4-(5-benzo(1,3)dioxol-5-yl-4-pyridin-2-yl-1H-imidazol-2-yl)benzamide] results in increased expression of SLA2 mRNA (PMID 27188386)
- [NOG protein co-treated with Mercuric Chloride co-treated with the compound co-treated with 4-(5-benzo(1,3)dioxol-5-yl-4-pyridin-2-yl-1H-imidazol-2-yl)benzamide] results in increased expression of SLC30A5 mRNA (PMID 27188386)
- [NOG protein co-treated with Mercuric Chloride co-treated with the compound co-treated with 4-(5-benzo(1,3)dioxol-5-yl-4-pyridin-2-yl-1H-imidazol-2-yl)benzamide] results in increased expression of SPP1 mRNA (PMID 27188386)
- [NOG protein co-treated with Mercuric Chloride co-treated with the compound co-treated with 4-(5-benzo(1,3)dioxol-5-yl-4-pyridin-2-yl-1H-imidazol-2-yl)benzamide] results in increased expression of VIRMA mRNA (PMID 27188386)
- [NOG protein co-treated with Mercuric Chloride co-treated with the compound co-treated with 4-(5-benzo(1,3)dioxol-5-yl-4-pyridin-2-yl-1H-imidazol-2-yl)benzamide] results in increased expression of XIAP mRNA (PMID 27188386)
- [NOG protein co-treated with Mercuric Chloride co-treated with the compound co-treated with 4-(5-benzo(1,3)dioxol-5-yl-4-pyridin-2-yl-1H-imidazol-2-yl)benzamide] results in increased expression of ZNF814 mRNA (PMID 27188386)
- [NOG protein co-treated with methylmercuric chloride co-treated with the compound co-treated with 4-(5-benzo(1,3)dioxol-5-yl-4-pyridin-2-yl-1H-imidazol-2-yl)benzamide] results in decreased expression of NR2F2-AS1 mRNA (PMID 27188386)
- [NOG protein co-treated with methylmercuric chloride co-treated with the compound co-treated with 4-(5-benzo(1,3)dioxol-5-yl-4-pyridin-2-yl-1H-imidazol-2-yl)benzamide] results in decreased expression of PLP1 mRNA (PMID 27188386)
- [NOG protein co-treated with methylmercuric chloride co-treated with the compound co-treated with 4-(5-benzo(1,3)dioxol-5-yl-4-pyridin-2-yl-1H-imidazol-2-yl)benzamide] results in decreased expression of PRSS23 mRNA (PMID 27188386)
- [NOG protein co-treated with methylmercuric chloride co-treated with the compound co-treated with 4-(5-benzo(1,3)dioxol-5-yl-4-pyridin-2-yl-1H-imidazol-2-yl)benzamide] results in decreased expression of SNRPN mRNA (PMID 27188386)
- [NOG protein co-treated with methylmercuric chloride co-treated with the compound co-treated with 4-(5-benzo(1,3)dioxol-5-yl-4-pyridin-2-yl-1H-imidazol-2-yl)benzamide] results in decreased expression of SOX6 mRNA (PMID 27188386)
- [NOG protein co-treated with methylmercuric chloride co-treated with the compound co-treated with 4-(5-benzo(1,3)dioxol-5-yl-4-pyridin-2-yl-1H-imidazol-2-yl)benzamide] results in decreased expression of SYTL2 mRNA (PMID 27188386)
- [NOG protein co-treated with methylmercuric chloride co-treated with the compound co-treated with 4-(5-benzo(1,3)dioxol-5-yl-4-pyridin-2-yl-1H-imidazol-2-yl)benzamide] results in decreased expression of TTLL5 mRNA (PMID 27188386)
- [NOG protein co-treated with methylmercuric chloride co-treated with the compound co-treated with 4-(5-benzo(1,3)dioxol-5-yl-4-pyridin-2-yl-1H-imidazol-2-yl)benzamide] results in decreased expression of VEGFD mRNA (PMID 27188386)
- [NOG protein co-treated with methylmercuric chloride co-treated with the compound co-treated with 4-(5-benzo(1,3)dioxol-5-yl-4-pyridin-2-yl-1H-imidazol-2-yl)benzamide] results in decreased expression of ZBTB20 mRNA (PMID 27188386)
- [NOG protein co-treated with methylmercuric chloride co-treated with the compound co-treated with 4-(5-benzo(1,3)dioxol-5-yl-4-pyridin-2-yl-1H-imidazol-2-yl)benzamide] results in decreased expression of ZCCHC7 mRNA (PMID 27188386)
- [NOG protein co-treated with methylmercuric chloride co-treated with the compound co-treated with 4-(5-benzo(1,3)dioxol-5-yl-4-pyridin-2-yl-1H-imidazol-2-yl)benzamide] results in decreased expression of ZFYVE16 mRNA (PMID 27188386)
- [NOG protein co-treated with methylmercuric chloride co-treated with the compound co-treated with 4-(5-benzo(1,3)dioxol-5-yl-4-pyridin-2-yl-1H-imidazol-2-yl)benzamide] results in increased expression of NPTX2 mRNA (PMID 27188386)
- [NOG protein co-treated with methylmercuric chloride co-treated with the compound co-treated with 4-(5-benzo(1,3)dioxol-5-yl-4-pyridin-2-yl-1H-imidazol-2-yl)benzamide] results in increased expression of NQO1 mRNA (PMID 27188386)
- [NOG protein co-treated with methylmercuric chloride co-treated with the compound co-treated with 4-(5-benzo(1,3)dioxol-5-yl-4-pyridin-2-yl-1H-imidazol-2-yl)benzamide] results in increased expression of NR2F2 mRNA (PMID 27188386)
- [NOG protein co-treated with methylmercuric chloride co-treated with the compound co-treated with 4-(5-benzo(1,3)dioxol-5-yl-4-pyridin-2-yl-1H-imidazol-2-yl)benzamide] results in increased expression of NRP2 mRNA (PMID 27188386)
- [NOG protein co-treated with methylmercuric chloride co-treated with the compound co-treated with 4-(5-benzo(1,3)dioxol-5-yl-4-pyridin-2-yl-1H-imidazol-2-yl)benzamide] results in increased expression of NT5DC2 mRNA (PMID 27188386)
- [NOG protein co-treated with methylmercuric chloride co-treated with the compound co-treated with 4-(5-benzo(1,3)dioxol-5-yl-4-pyridin-2-yl-1H-imidazol-2-yl)benzamide] results in increased expression of NXPE3 mRNA (PMID 27188386)
- [NOG protein co-treated with methylmercuric chloride co-treated with the compound co-treated with 4-(5-benzo(1,3)dioxol-5-yl-4-pyridin-2-yl-1H-imidazol-2-yl)benzamide] results in increased expression of PALLD mRNA (PMID 27188386)
- [NOG protein co-treated with methylmercuric chloride co-treated with the compound co-treated with 4-(5-benzo(1,3)dioxol-5-yl-4-pyridin-2-yl-1H-imidazol-2-yl)benzamide] results in increased expression of PAPPA mRNA (PMID 27188386)
- [NOG protein co-treated with methylmercuric chloride co-treated with the compound co-treated with 4-(5-benzo(1,3)dioxol-5-yl-4-pyridin-2-yl-1H-imidazol-2-yl)benzamide] results in increased expression of PAWR mRNA (PMID 27188386)
- [NOG protein co-treated with methylmercuric chloride co-treated with the compound co-treated with 4-(5-benzo(1,3)dioxol-5-yl-4-pyridin-2-yl-1H-imidazol-2-yl)benzamide] results in increased expression of PDLIM1 mRNA (PMID 27188386)
- [NOG protein co-treated with methylmercuric chloride co-treated with the compound co-treated with 4-(5-benzo(1,3)dioxol-5-yl-4-pyridin-2-yl-1H-imidazol-2-yl)benzamide] results in increased expression of PDZRN3 mRNA (PMID 27188386)
- [NOG protein co-treated with methylmercuric chloride co-treated with the compound co-treated with 4-(5-benzo(1,3)dioxol-5-yl-4-pyridin-2-yl-1H-imidazol-2-yl)benzamide] results in increased expression of PEG10 mRNA (PMID 27188386)
- [NOG protein co-treated with methylmercuric chloride co-treated with the compound co-treated with 4-(5-benzo(1,3)dioxol-5-yl-4-pyridin-2-yl-1H-imidazol-2-yl)benzamide] results in increased expression of PHACTR2 mRNA (PMID 27188386)
- [NOG protein co-treated with methylmercuric chloride co-treated with the compound co-treated with 4-(5-benzo(1,3)dioxol-5-yl-4-pyridin-2-yl-1H-imidazol-2-yl)benzamide] results in increased expression of PHF21B mRNA (PMID 27188386)
- [NOG protein co-treated with methylmercuric chloride co-treated with the compound co-treated with 4-(5-benzo(1,3)dioxol-5-yl-4-pyridin-2-yl-1H-imidazol-2-yl)benzamide] results in increased expression of PHLDA1 mRNA (PMID 27188386)
- [NOG protein co-treated with methylmercuric chloride co-treated with the compound co-treated with 4-(5-benzo(1,3)dioxol-5-yl-4-pyridin-2-yl-1H-imidazol-2-yl)benzamide] results in increased expression of PHLDA2 mRNA (PMID 27188386)
- [NOG protein co-treated with methylmercuric chloride co-treated with the compound co-treated with 4-(5-benzo(1,3)dioxol-5-yl-4-pyridin-2-yl-1H-imidazol-2-yl)benzamide] results in increased expression of PICALM mRNA (PMID 27188386)
- [NOG protein co-treated with methylmercuric chloride co-treated with the compound co-treated with 4-(5-benzo(1,3)dioxol-5-yl-4-pyridin-2-yl-1H-imidazol-2-yl)benzamide] results in increased expression of PIM1 mRNA (PMID 27188386)
- [NOG protein co-treated with methylmercuric chloride co-treated with the compound co-treated with 4-(5-benzo(1,3)dioxol-5-yl-4-pyridin-2-yl-1H-imidazol-2-yl)benzamide] results in increased expression of PIR mRNA (PMID 27188386)
- [NOG protein co-treated with methylmercuric chloride co-treated with the compound co-treated with 4-(5-benzo(1,3)dioxol-5-yl-4-pyridin-2-yl-1H-imidazol-2-yl)benzamide] results in increased expression of PKDCC mRNA (PMID 27188386)
- [NOG protein co-treated with methylmercuric chloride co-treated with the compound co-treated with 4-(5-benzo(1,3)dioxol-5-yl-4-pyridin-2-yl-1H-imidazol-2-yl)benzamide] results in increased expression of PKP2 mRNA (PMID 27188386)
- [NOG protein co-treated with methylmercuric chloride co-treated with the compound co-treated with 4-(5-benzo(1,3)dioxol-5-yl-4-pyridin-2-yl-1H-imidazol-2-yl)benzamide] results in increased expression of PKP4 mRNA (PMID 27188386)
- [NOG protein co-treated with methylmercuric chloride co-treated with the compound co-treated with 4-(5-benzo(1,3)dioxol-5-yl-4-pyridin-2-yl-1H-imidazol-2-yl)benzamide] results in increased expression of PLK2 mRNA (PMID 27188386)
- [NOG protein co-treated with methylmercuric chloride co-treated with the compound co-treated with 4-(5-benzo(1,3)dioxol-5-yl-4-pyridin-2-yl-1H-imidazol-2-yl)benzamide] results in increased expression of PLOD2 mRNA (PMID 27188386)
- [NOG protein co-treated with methylmercuric chloride co-treated with the compound co-treated with 4-(5-benzo(1,3)dioxol-5-yl-4-pyridin-2-yl-1H-imidazol-2-yl)benzamide] results in increased expression of PMAIP1 mRNA (PMID 27188386)
- [NOG protein co-treated with methylmercuric chloride co-treated with the compound co-treated with 4-(5-benzo(1,3)dioxol-5-yl-4-pyridin-2-yl-1H-imidazol-2-yl)benzamide] results in increased expression of PODXL mRNA (PMID 27188386)
- [NOG protein co-treated with methylmercuric chloride co-treated with the compound co-treated with 4-(5-benzo(1,3)dioxol-5-yl-4-pyridin-2-yl-1H-imidazol-2-yl)benzamide] results in increased expression of POLR3G mRNA (PMID 27188386)
- [NOG protein co-treated with methylmercuric chloride co-treated with the compound co-treated with 4-(5-benzo(1,3)dioxol-5-yl-4-pyridin-2-yl-1H-imidazol-2-yl)benzamide] results in increased expression of PPM1H mRNA (PMID 27188386)
- [NOG protein co-treated with methylmercuric chloride co-treated with the compound co-treated with 4-(5-benzo(1,3)dioxol-5-yl-4-pyridin-2-yl-1H-imidazol-2-yl)benzamide] results in increased expression of PPP3R1 mRNA (PMID 27188386)
- [NOG protein co-treated with methylmercuric chloride co-treated with the compound co-treated with 4-(5-benzo(1,3)dioxol-5-yl-4-pyridin-2-yl-1H-imidazol-2-yl)benzamide] results in increased expression of PRCC mRNA (PMID 27188386)
- [NOG protein co-treated with methylmercuric chloride co-treated with the compound co-treated with 4-(5-benzo(1,3)dioxol-5-yl-4-pyridin-2-yl-1H-imidazol-2-yl)benzamide] results in increased expression of PTMS mRNA (PMID 27188386)
- [NOG protein co-treated with methylmercuric chloride co-treated with the compound co-treated with 4-(5-benzo(1,3)dioxol-5-yl-4-pyridin-2-yl-1H-imidazol-2-yl)benzamide] results in increased expression of PTPN11 mRNA (PMID 27188386)
- [NOG protein co-treated with methylmercuric chloride co-treated with the compound co-treated with 4-(5-benzo(1,3)dioxol-5-yl-4-pyridin-2-yl-1H-imidazol-2-yl)benzamide] results in increased expression of RAB31 mRNA (PMID 27188386)
- [NOG protein co-treated with methylmercuric chloride co-treated with the compound co-treated with 4-(5-benzo(1,3)dioxol-5-yl-4-pyridin-2-yl-1H-imidazol-2-yl)benzamide] results in increased expression of RAD54B mRNA (PMID 27188386)
- [NOG protein co-treated with methylmercuric chloride co-treated with the compound co-treated with 4-(5-benzo(1,3)dioxol-5-yl-4-pyridin-2-yl-1H-imidazol-2-yl)benzamide] results in increased expression of RANBP9 mRNA (PMID 27188386)
- [NOG protein co-treated with methylmercuric chloride co-treated with the compound co-treated with 4-(5-benzo(1,3)dioxol-5-yl-4-pyridin-2-yl-1H-imidazol-2-yl)benzamide] results in increased expression of RBPMS2 mRNA (PMID 27188386)
- [NOG protein co-treated with methylmercuric chloride co-treated with the compound co-treated with 4-(5-benzo(1,3)dioxol-5-yl-4-pyridin-2-yl-1H-imidazol-2-yl)benzamide] results in increased expression of RBPMS mRNA (PMID 27188386)
- [NOG protein co-treated with methylmercuric chloride co-treated with the compound co-treated with 4-(5-benzo(1,3)dioxol-5-yl-4-pyridin-2-yl-1H-imidazol-2-yl)benzamide] results in increased expression of RHOB mRNA (PMID 27188386)
- [NOG protein co-treated with methylmercuric chloride co-treated with the compound co-treated with 4-(5-benzo(1,3)dioxol-5-yl-4-pyridin-2-yl-1H-imidazol-2-yl)benzamide] results in increased expression of RHOBTB3 mRNA (PMID 27188386)
- [NOG protein co-treated with methylmercuric chloride co-treated with the compound co-treated with 4-(5-benzo(1,3)dioxol-5-yl-4-pyridin-2-yl-1H-imidazol-2-yl)benzamide] results in increased expression of RHOQ mRNA (PMID 27188386)
- [NOG protein co-treated with methylmercuric chloride co-treated with the compound co-treated with 4-(5-benzo(1,3)dioxol-5-yl-4-pyridin-2-yl-1H-imidazol-2-yl)benzamide] results in increased expression of RRBP1 mRNA (PMID 27188386)
- [NOG protein co-treated with methylmercuric chloride co-treated with the compound co-treated with 4-(5-benzo(1,3)dioxol-5-yl-4-pyridin-2-yl-1H-imidazol-2-yl)benzamide] results in increased expression of S100A10 mRNA (PMID 27188386)
- [NOG protein co-treated with methylmercuric chloride co-treated with the compound co-treated with 4-(5-benzo(1,3)dioxol-5-yl-4-pyridin-2-yl-1H-imidazol-2-yl)benzamide] results in increased expression of SALL1 mRNA (PMID 27188386)
- [NOG protein co-treated with methylmercuric chloride co-treated with the compound co-treated with 4-(5-benzo(1,3)dioxol-5-yl-4-pyridin-2-yl-1H-imidazol-2-yl)benzamide] results in increased expression of SAMD4A mRNA (PMID 27188386)
- [NOG protein co-treated with methylmercuric chloride co-treated with the compound co-treated with 4-(5-benzo(1,3)dioxol-5-yl-4-pyridin-2-yl-1H-imidazol-2-yl)benzamide] results in increased expression of SART3 mRNA (PMID 27188386)
- [NOG protein co-treated with methylmercuric chloride co-treated with the compound co-treated with 4-(5-benzo(1,3)dioxol-5-yl-4-pyridin-2-yl-1H-imidazol-2-yl)benzamide] results in increased expression of SBF2 mRNA (PMID 27188386)
- [NOG protein co-treated with methylmercuric chloride co-treated with the compound co-treated with 4-(5-benzo(1,3)dioxol-5-yl-4-pyridin-2-yl-1H-imidazol-2-yl)benzamide] results in increased expression of SBK1 mRNA (PMID 27188386)
- [NOG protein co-treated with methylmercuric chloride co-treated with the compound co-treated with 4-(5-benzo(1,3)dioxol-5-yl-4-pyridin-2-yl-1H-imidazol-2-yl)benzamide] results in increased expression of SDK2 mRNA (PMID 27188386)
- [NOG protein co-treated with methylmercuric chloride co-treated with the compound co-treated with 4-(5-benzo(1,3)dioxol-5-yl-4-pyridin-2-yl-1H-imidazol-2-yl)benzamide] results in increased expression of SEMA6A mRNA (PMID 27188386)
- [NOG protein co-treated with methylmercuric chloride co-treated with the compound co-treated with 4-(5-benzo(1,3)dioxol-5-yl-4-pyridin-2-yl-1H-imidazol-2-yl)benzamide] results in increased expression of SEPTIN11 mRNA (PMID 27188386)
- [NOG protein co-treated with methylmercuric chloride co-treated with the compound co-treated with 4-(5-benzo(1,3)dioxol-5-yl-4-pyridin-2-yl-1H-imidazol-2-yl)benzamide] results in increased expression of SF3A1 mRNA (PMID 27188386)
- [NOG protein co-treated with methylmercuric chloride co-treated with the compound co-treated with 4-(5-benzo(1,3)dioxol-5-yl-4-pyridin-2-yl-1H-imidazol-2-yl)benzamide] results in increased expression of SHANK2 mRNA (PMID 27188386)
- [NOG protein co-treated with methylmercuric chloride co-treated with the compound co-treated with 4-(5-benzo(1,3)dioxol-5-yl-4-pyridin-2-yl-1H-imidazol-2-yl)benzamide] results in increased expression of SHC1 mRNA (PMID 27188386)
- [NOG protein co-treated with methylmercuric chloride co-treated with the compound co-treated with 4-(5-benzo(1,3)dioxol-5-yl-4-pyridin-2-yl-1H-imidazol-2-yl)benzamide] results in increased expression of SHMT2 mRNA (PMID 27188386)
- [NOG protein co-treated with methylmercuric chloride co-treated with the compound co-treated with 4-(5-benzo(1,3)dioxol-5-yl-4-pyridin-2-yl-1H-imidazol-2-yl)benzamide] results in increased expression of SLAIN2 mRNA (PMID 27188386)
- [NOG protein co-treated with methylmercuric chloride co-treated with the compound co-treated with 4-(5-benzo(1,3)dioxol-5-yl-4-pyridin-2-yl-1H-imidazol-2-yl)benzamide] results in increased expression of SLC2A3 mRNA (PMID 27188386)
- [NOG protein co-treated with methylmercuric chloride co-treated with the compound co-treated with 4-(5-benzo(1,3)dioxol-5-yl-4-pyridin-2-yl-1H-imidazol-2-yl)benzamide] results in increased expression of SLC4A7 mRNA (PMID 27188386)
- [NOG protein co-treated with methylmercuric chloride co-treated with the compound co-treated with 4-(5-benzo(1,3)dioxol-5-yl-4-pyridin-2-yl-1H-imidazol-2-yl)benzamide] results in increased expression of SLC7A1 mRNA (PMID 27188386)
- [NOG protein co-treated with methylmercuric chloride co-treated with the compound co-treated with 4-(5-benzo(1,3)dioxol-5-yl-4-pyridin-2-yl-1H-imidazol-2-yl)benzamide] results in increased expression of SLC7A5 mRNA (PMID 27188386)
- [NOG protein co-treated with methylmercuric chloride co-treated with the compound co-treated with 4-(5-benzo(1,3)dioxol-5-yl-4-pyridin-2-yl-1H-imidazol-2-yl)benzamide] results in increased expression of SMARCA4 mRNA (PMID 27188386)
- [NOG protein co-treated with methylmercuric chloride co-treated with the compound co-treated with 4-(5-benzo(1,3)dioxol-5-yl-4-pyridin-2-yl-1H-imidazol-2-yl)benzamide] results in increased expression of SMCR8 mRNA (PMID 27188386)
- [NOG protein co-treated with methylmercuric chloride co-treated with the compound co-treated with 4-(5-benzo(1,3)dioxol-5-yl-4-pyridin-2-yl-1H-imidazol-2-yl)benzamide] results in increased expression of SOX8 mRNA (PMID 27188386)
- [NOG protein co-treated with methylmercuric chloride co-treated with the compound co-treated with 4-(5-benzo(1,3)dioxol-5-yl-4-pyridin-2-yl-1H-imidazol-2-yl)benzamide] results in increased expression of SP5 mRNA (PMID 27188386)
- [NOG protein co-treated with methylmercuric chloride co-treated with the compound co-treated with 4-(5-benzo(1,3)dioxol-5-yl-4-pyridin-2-yl-1H-imidazol-2-yl)benzamide] results in increased expression of SPP1 mRNA (PMID 27188386)
- [NOG protein co-treated with methylmercuric chloride co-treated with the compound co-treated with 4-(5-benzo(1,3)dioxol-5-yl-4-pyridin-2-yl-1H-imidazol-2-yl)benzamide] results in increased expression of STK26 mRNA (PMID 27188386)
- [NOG protein co-treated with methylmercuric chloride co-treated with the compound co-treated with 4-(5-benzo(1,3)dioxol-5-yl-4-pyridin-2-yl-1H-imidazol-2-yl)benzamide] results in increased expression of STK4 mRNA (PMID 27188386)
- [NOG protein co-treated with methylmercuric chloride co-treated with the compound co-treated with 4-(5-benzo(1,3)dioxol-5-yl-4-pyridin-2-yl-1H-imidazol-2-yl)benzamide] results in increased expression of STMN2 mRNA (PMID 27188386)
- [NOG protein co-treated with methylmercuric chloride co-treated with the compound co-treated with 4-(5-benzo(1,3)dioxol-5-yl-4-pyridin-2-yl-1H-imidazol-2-yl)benzamide] results in increased expression of STX16 mRNA (PMID 27188386)
- [NOG protein co-treated with methylmercuric chloride co-treated with the compound co-treated with 4-(5-benzo(1,3)dioxol-5-yl-4-pyridin-2-yl-1H-imidazol-2-yl)benzamide] results in increased expression of STXBP1 mRNA (PMID 27188386)
- [NOG protein co-treated with methylmercuric chloride co-treated with the compound co-treated with 4-(5-benzo(1,3)dioxol-5-yl-4-pyridin-2-yl-1H-imidazol-2-yl)benzamide] results in increased expression of SULF2 mRNA (PMID 27188386)
- [NOG protein co-treated with methylmercuric chloride co-treated with the compound co-treated with 4-(5-benzo(1,3)dioxol-5-yl-4-pyridin-2-yl-1H-imidazol-2-yl)benzamide] results in increased expression of SYNCRIP mRNA (PMID 27188386)
- [NOG protein co-treated with methylmercuric chloride co-treated with the compound co-treated with 4-(5-benzo(1,3)dioxol-5-yl-4-pyridin-2-yl-1H-imidazol-2-yl)benzamide] results in increased expression of SYNJ2 mRNA (PMID 27188386)
- [NOG protein co-treated with methylmercuric chloride co-treated with the compound co-treated with 4-(5-benzo(1,3)dioxol-5-yl-4-pyridin-2-yl-1H-imidazol-2-yl)benzamide] results in increased expression of TACC3 mRNA (PMID 27188386)
- [NOG protein co-treated with methylmercuric chloride co-treated with the compound co-treated with 4-(5-benzo(1,3)dioxol-5-yl-4-pyridin-2-yl-1H-imidazol-2-yl)benzamide] results in increased expression of TAFA5 mRNA (PMID 27188386)
- [NOG protein co-treated with methylmercuric chloride co-treated with the compound co-treated with 4-(5-benzo(1,3)dioxol-5-yl-4-pyridin-2-yl-1H-imidazol-2-yl)benzamide] results in increased expression of TAGLN mRNA (PMID 27188386)
- [NOG protein co-treated with methylmercuric chloride co-treated with the compound co-treated with 4-(5-benzo(1,3)dioxol-5-yl-4-pyridin-2-yl-1H-imidazol-2-yl)benzamide] results in increased expression of TES mRNA (PMID 27188386)
- [NOG protein co-treated with methylmercuric chloride co-treated with the compound co-treated with 4-(5-benzo(1,3)dioxol-5-yl-4-pyridin-2-yl-1H-imidazol-2-yl)benzamide] results in increased expression of TET3 mRNA (PMID 27188386)
- [NOG protein co-treated with methylmercuric chloride co-treated with the compound co-treated with 4-(5-benzo(1,3)dioxol-5-yl-4-pyridin-2-yl-1H-imidazol-2-yl)benzamide] results in increased expression of TFAP2C mRNA (PMID 27188386)
- [NOG protein co-treated with methylmercuric chloride co-treated with the compound co-treated with 4-(5-benzo(1,3)dioxol-5-yl-4-pyridin-2-yl-1H-imidazol-2-yl)benzamide] results in increased expression of THBS1 mRNA (PMID 27188386)
- [NOG protein co-treated with methylmercuric chloride co-treated with the compound co-treated with 4-(5-benzo(1,3)dioxol-5-yl-4-pyridin-2-yl-1H-imidazol-2-yl)benzamide] results in increased expression of TMED2 mRNA (PMID 27188386)
- [NOG protein co-treated with methylmercuric chloride co-treated with the compound co-treated with 4-(5-benzo(1,3)dioxol-5-yl-4-pyridin-2-yl-1H-imidazol-2-yl)benzamide] results in increased expression of TMEM255A mRNA (PMID 27188386)
- [NOG protein co-treated with methylmercuric chloride co-treated with the compound co-treated with 4-(5-benzo(1,3)dioxol-5-yl-4-pyridin-2-yl-1H-imidazol-2-yl)benzamide] results in increased expression of TNC mRNA (PMID 27188386)
- [NOG protein co-treated with methylmercuric chloride co-treated with the compound co-treated with 4-(5-benzo(1,3)dioxol-5-yl-4-pyridin-2-yl-1H-imidazol-2-yl)benzamide] results in increased expression of TNFRSF21 mRNA (PMID 27188386)
- [NOG protein co-treated with methylmercuric chloride co-treated with the compound co-treated with 4-(5-benzo(1,3)dioxol-5-yl-4-pyridin-2-yl-1H-imidazol-2-yl)benzamide] results in increased expression of TNKS2 mRNA (PMID 27188386)
- [NOG protein co-treated with methylmercuric chloride co-treated with the compound co-treated with 4-(5-benzo(1,3)dioxol-5-yl-4-pyridin-2-yl-1H-imidazol-2-yl)benzamide] results in increased expression of TNRC18 mRNA (PMID 27188386)
- [NOG protein co-treated with methylmercuric chloride co-treated with the compound co-treated with 4-(5-benzo(1,3)dioxol-5-yl-4-pyridin-2-yl-1H-imidazol-2-yl)benzamide] results in increased expression of TPM4 mRNA (PMID 27188386)
- [NOG protein co-treated with methylmercuric chloride co-treated with the compound co-treated with 4-(5-benzo(1,3)dioxol-5-yl-4-pyridin-2-yl-1H-imidazol-2-yl)benzamide] results in increased expression of TRIM22 mRNA (PMID 27188386)
- [NOG protein co-treated with methylmercuric chloride co-treated with the compound co-treated with 4-(5-benzo(1,3)dioxol-5-yl-4-pyridin-2-yl-1H-imidazol-2-yl)benzamide] results in increased expression of TRIM8 mRNA (PMID 27188386)
- [NOG protein co-treated with methylmercuric chloride co-treated with the compound co-treated with 4-(5-benzo(1,3)dioxol-5-yl-4-pyridin-2-yl-1H-imidazol-2-yl)benzamide] results in increased expression of TTC7B mRNA (PMID 27188386)
- [NOG protein co-treated with methylmercuric chloride co-treated with the compound co-treated with 4-(5-benzo(1,3)dioxol-5-yl-4-pyridin-2-yl-1H-imidazol-2-yl)benzamide] results in increased expression of TUBB2A mRNA (PMID 27188386)
- [NOG protein co-treated with methylmercuric chloride co-treated with the compound co-treated with 4-(5-benzo(1,3)dioxol-5-yl-4-pyridin-2-yl-1H-imidazol-2-yl)benzamide] results in increased expression of UBE2H mRNA (PMID 27188386)
- [NOG protein co-treated with methylmercuric chloride co-treated with the compound co-treated with 4-(5-benzo(1,3)dioxol-5-yl-4-pyridin-2-yl-1H-imidazol-2-yl)benzamide] results in increased expression of UBQLN1 mRNA (PMID 27188386)

Compound: dorsomorphin (MeSH C516138)
